Hematopoiesis regulation enabled by rps14 Drer
Organism: Danio rerio
Type: Gene Ontology causal activity model

Activities:
1. activity of rps14 [PMID 34432872]
   is causally upstream of or within regulation of hematopoietic progenitor cell differentiation [PMID 34432872]

Gene products: rps14